Organism: Burkholderia
Source: RegPrecise 3
Regulator type: Transcription factor
Regulation mode: repressor
Genomes: Burkholderia mallei ATCC 23344 (5 genes); Burkholderia xenovorans LB400 (4 genes); Burkholderia vietnamiensis G4 (5 genes); Burkholderia pseudomallei K96243 (5 genes); Burkholderia cepacia AMMD (5 genes); Burkholderia phymatum STM815 (5 genes); Burkholderia sp. 383 (5 genes); Burkholderia glumae BGR1 (4 genes)
Most common sites: AATTGGTTGGGCCAATC, GATTGGCCCAACCAATT, AGTTGGTCTGACCACGC, GCGTGGTCAGACCAACT, TCTTGGTCAGACCAACC, AATTGGTCTGACTACTT

Regulated gene orthologs, most conserved first:
- lldR (Lactate-responsive regulator LldR, GntR family): 8 of 8 genomes (BMAA1432, Bxe_A4447, Bcep1808_2855, BPSS0320, Bamb_2802, Bphy_5379, Bcep18194_A6080, bglu_1g17910)
- lldE (L-lactate dehydrogenase, Fe-S oxidoreductase subunit LldE): 8 of 8 genomes (BMAA1431, Bxe_B1176, Bcep1808_2856, BPSS0321, Bamb_2803, Bphy_5378, Bcep18194_A6081, bglu_1g17920)
- lldF (L-lactate dehydrogenase, Iron-sulfur cluster-binding subunit LldF): 8 of 8 genomes (BMAA1430, Bxe_B1177, Bcep1808_2858, BPSS0322, Bamb_2805, Bphy_5376, Bcep18194_A6083, bglu_1g17930)
- lldG (L-lactate dehydrogenase, subunit LldG): 8 of 8 genomes (BMAA1429, Bxe_B1178, Bcep1808_2857, BPSS0323, Bamb_2804, Bphy_5377, Bcep18194_A6082, bglu_1g17940)
- lldP (L-lactate permease): 6 of 8 genomes (BMAA1428, Bcep1808_2859, BPSS0324, Bamb_2806, Bphy_5375, Bcep18194_A6084)

Regulog: LldR - Burkholderia
Biological process: Lactate utilization
Effector: L-lactate
Regulator family: GntR/Others
